Ortholog: O-methyltransferase
KEGG ortholog K16403
Symbol: sorM

Pathways:
* Type I polyketide structures (map01052)

Functional classification:
* KEGG Orthology (KO) > Brite Hierarchies > Protein families: metabolism > Polyketide biosynthesis proteins
* Polyketide biosynthesis proteins > Polyketide tailoring proteins > Methylase

References:
* Ligon J et al. Characterization of the biosynthetic gene cluster for the antifungal polyketide soraphen A from Sorangium cellulosum So ce26. Gene 285:257-67 (2002) PMID:12039053
